MNXR169589: single-stranded DNA cytosine deaminase

Reaction: a 2'-deoxycytidine in single-stranded DNA (MNXM1090570) + H2O (WATER) = a 2'-deoxyuridine in single-stranded DNA (MNXM1090571) + NH4(+) (MNXM729302)
Not balanced or not checked.
Compounds:
- a 2'-deoxycytidine in single-stranded DNA (MNXM1090570; rheaG:12846)
- H2O (WATER; mnx:WATER), H2O, charge 0, SMILES [H]O[H]
- a 2'-deoxyuridine in single-stranded DNA (MNXM1090571; rheaG:12847)
- NH4(+) (MNXM729302; chebi:28938), H4N, charge 1, SMILES [H][N+]([H])([H])[H]
EC numbers: 3.5.4.38 (single-stranded DNA cytosine deaminase)

The same reaction in each source database:
- Rhea 50948: a 2'-deoxycytidine in single-stranded DNA + H2O + H(+) = a 2'-deoxyuridine in single-stranded DNA + NH4(+)
